MNXR115649: phosphogluconate dehydrogenase [NAD(P)+-dependent, decarboxylating]

Reaction: NAD(P) (MNXM137) + 6-phospho-D-gluconate (MNXM734080) = CO2 (MNXM13) + D-ribulose 5-phosphate (MNXM145) + NAD(P)H (MNXM162231)
Not balanced or not checked.
Compounds:
- NAD(P) (MNXM137; metacycM:NAD-P-OR-NOP), C21H25N7O14P2*, charge -1, SMILES [*]O[C@@H]1[C@H](O)[C@@H](COP(=O)([O-])OP(=O)([O-])OC[C@H]2O[C@@H]([N+]3=CC=CC(C(N)=O)=C3)[C@H](O)[C@@H]2O)O[C@H]1N1C=NC2=C(N)N=CN=C21
- 6-phospho-D-gluconate (MNXM734080; chebi:58759), C6H10O10P, charge -3, SMILES O=C([O-])[C@H](O)[C@@H](O)[C@H](O)[C@H](O)COP(=O)([O-])[O-]
- CO2 (MNXM13; chebi:16526), CO2, charge 0, SMILES O=C=O
- D-ribulose 5-phosphate (MNXM145; chebi:58121), C5H9O8P, charge -2, SMILES O=C(CO)[C@H](O)[C@H](O)COP(=O)([O-])[O-]
- NAD(P)H (MNXM162231; metacycM:NADH-P-OR-NOP), C21H26N7O14P2*, charge -2, SMILES [*]O[C@@H]1[C@H](O)[C@@H](COP(=O)([O-])OP(=O)([O-])OC[C@H]2O[C@@H](N3C=CCC(C(N)=O)=C3)[C@H](O)[C@@H]2O)O[C@H]1N1C=NC2=C1N=CN=C2N
EC numbers: 1.1.1.351 (phosphogluconate dehydrogenase [NAD(P)(+)-dependent, decarboxylating]); 1.1.1.44 (phosphogluconate dehydrogenase (NADP(+)-dependent, decarboxylating))

The same reaction in each source database:
- MetaCyc 6PGLUCONDEHYDROG-RXN (phosphogluconate dehydrogenase [NAD(P)+-dependent, decarboxylating]; 6-phosphogluconic carboxylase; 6-phosphogluconic dehydrogenase; 6PGD; Phosphogluconic acid dehydrogenase): D-gluconate 6-phosphate + NAD(P)+ => D-ribulose 5-phosphate + CO2 + NAD(P)H
- ModelSEED rxn19016 (Phosphogluconate dehydrogenase (decarboxylating); 6-phosphogluconic carboxylase; 6-phosphogluconic dehydrogenase; 6PGD; 6PGLUCONDEHYDROG-RXN.c; Phosphogluconic acid dehydrogenase; phosphogluconate dehydrogenase [NAD(P)+-dependent, decarboxylating]): 6-Phospho-D-gluconate + NAD-P-OR-NOP = CO2 + D-Ribulose5-phosphate + NADH-P-OR-NOP
- ModelSEED rxn27623 (Phosphogluconate dehydrogenase (decarboxylating); 6-phosphogluconic carboxylase; 6-phosphogluconic dehydrogenase; 6PGD; 6PGLUCONDEHYDROG-RXN.d; Phosphogluconic acid dehydrogenase; phosphogluconate dehydrogenase [NAD(P)+-dependent, decarboxylating]): 6-Phospho-D-gluconate + NAD-P-OR-NOP = CO2 + D-Ribulose5-phosphate + NADH-P-OR-NOP
- ModelSEED rxn38005 (Phosphogluconate dehydrogenase (decarboxylating); 6-phosphogluconic carboxylase; 6-phosphogluconic dehydrogenase; 6PGD; 6PGLUCONDEHYDROG-RXN.e; Phosphogluconic acid dehydrogenase; phosphogluconate dehydrogenase [NAD(P)+-dependent, decarboxylating]): 6-Phospho-D-gluconate + NAD-P-OR-NOP = CO2 + D-Ribulose5-phosphate + NADH-P-OR-NOP
- ModelSEED rxn38008 (Phosphogluconate dehydrogenase (decarboxylating); 6-phosphogluconic carboxylase; 6-phosphogluconic dehydrogenase; 6PGD; 6PGLUCONDEHYDROG-RXN.n; Phosphogluconic acid dehydrogenase; phosphogluconate dehydrogenase [NAD(P)+-dependent, decarboxylating]): 6-Phospho-D-gluconate + NAD-P-OR-NOP = CO2 + D-Ribulose5-phosphate + NADH-P-OR-NOP
